gsto2 (ZFIN:ZDB-GENE-041114-67)
Organism: Danio rerio
Type: Gene Ontology causal activity model

Annotated activities:
- gsto2 has glutathione transferase activity [direct assay: PMID 25461745]